A drug

## Properties
* Formula: C6479H9971N1725O2027S45
* Exact mass: 145812.7612
* Mol weight: 145902.84
* Type: Peptide Bispecific antibody
* Sequence: (Heavy chain A) QVQLVQSGAE VKKPGASVKV SCKASGYTFT GYYMHWVRQA PGQGLEWMGW INPNSGGTNY AQKFQGRVTM TRDTSISTAY MELSRLRSDD TAVYYCARDH GSRHFWSYWG FDYWGQGTLV TVSSASTKGP SVFPLAPSSK STSGGTAALG CLVKDYFPEP VTVSWNSGAL TSGVHTFPAV LQSSGLYSLS SVVTVPSSSL GTQTYICNVN HKPSNTKVDK RVEPKSCDKT HTCPPCPAPE LLGGPSVFLF PPKPKDTLMI SRTPEVTCVV VDVSHEDPEV KFNWYVDGVE VHNAKTKPRE EQYNSTYRVV SVLTVLHQDW LNGKEYKCKV SNKALPAPIE KTISKAKGQP REPQVYTKPP SREEMTKNQV SLKCLVKGFY PSDIAVEWES NGQPENNYKT TPPVLDSDGS FFLYSKLTVD KSRWQQGNVF SCSVMHEALH NHYTQKSLS SPG (Heavy chain B) QVQLVQSGAE VKKPGASVKL SCKASGYTFT AYYINWVRQA PGQGLEWIGR IYPGSGYTSY AQKFQGRATL TADESTSTAY MELSSLRSED TAVYFCARPP VYYDSAWFAY WGQGTLVTVS SASTKGPSVF PLAPSSKSTS GGTAALGCLV KDYFPEPVTV SWNSGALTSG VHTFPAVLQS SGLYSLSSVV TVPSSSLGTQ TYICNVNHKP SNTKVDKRVE PKSCDKTHTC PPCPAPELLG GPSVFLFPPK PKDTLMISRT PEVTCVVVDV SHEDPEVKFN WYVDGVEVHN AKTKPREEQY NSTYRVVSVL TVLHQDWLNG KEYKCKVSNK ALPAPIEKTI SKAKGQPREP QVYTDPPSRE EMTKNQVSLT CEVKGFYPSD IAVEWESNGQ PENNYKTTPP VLDSDGSFFL YSKLTVDKSR WQQGNVFSCS VMHEALHNHY TQKSLSLSPG (Light chain) DIQMTQSPSS LSASVGDRVT ITCRASQSIS SYLNWYQQKP GKAPKLLIYA ASSLQSGVPS RFSGSGSGTD FTLTISSLQP EDFATYYCQQ SYSTPPTFGQ GTKVEIKRTV AAPSVFIFPP SDEQLKSGTA SVVCLLNNFY PREAKVQWKV DNALQSGNSQ ESVTEQDSKD STYSLSSTLT LSKADYEKHK VYACEVTHQG LSSPVTKSFN RGEC (Disulfide bridge: A22-A96, A151-A207, A227-B214, A233-B230, A236-B233, A268-A328, A374-A432, B22-B96, B148-B204, B224-L'214, B265-B325, B371-B429, L23-L88, L134-L194, L'23-L'88, L'134-L'194)

## Efficacy
* Antineoplastic

## Diseases
* Non-small cell lung cancer (NRG1 fusion positive)
* Pancreatic adenocarcinoma (NRG1 fusion positive)

## Targets
* ERBB2 (HER2, CD340)
* ERBB3 (HER3)

## Pathways of the targets
* ErbB signaling pathway (hsa04012)
* PI3K-Akt signaling pathway (hsa04151)
* Pancreatic cancer (hsa05212)
* Non-small cell lung cancer (hsa05223)

## Networks
* Pancreatic cancer (nt06262)
* Non-small cell lung cancer (nt06266)
* NRG-ERBB signaling (nt06543)

Name of this drug: Zenocutuzumab (USAN/INN)
KEGG drug D11991
Also called: Zenocutuzumab-zbco; Bizengri (TN)

## Classification
* USP drug classification > Antineoplastics > Monoclonal Antibody/Antibody-Drug Conjugate > Anti-HER2 Antibodies > Zenocutuzumab
* Target-based classification of drugs > Protein kinases > Receptor tyrosine kinases (RTK) > EGFR family > ERBB2 (HER2, CD340)
* Target-based classification of drugs > Protein kinases > Receptor tyrosine kinases (RTK) > EGFR family > ERBB3 (HER3)
* New drug approvals in the USA [br08319.html] > New molecular entities and new therapeutic biological products
* New drug approvals in the USA, Europe and Japan [br08328.html] > Approval dates by FDA, EMA and PMDA
* Pharmacogenomic biomarkers [br08341.html] > Somatic variations in targeted cancer therapies

## Comment
* Product: D11991<US>

## Cross-references
* CAS: 1969309-56-5
* PubChem: 497620404
